Pathway: chlorophyll biosynthesis (light-independent)
Organism: Synechococcus sp. (strain JA-3-3Ab) (Cyanobacteria bacterium Yellowstone A-Prime)

Class: Porphyrin-containing compound metabolism

Member: Light-independent protochlorophyllide reductase subunit B, gene chlB (CYA_0895), UniProt Q2JVX9, EC 1.3.7.7
  chlorophyllide a + oxidized 2[4Fe-4S]-[ferredoxin] + 2 ADP + 2 phosphate = protochlorophyllide a + reduced 2[4Fe-4S]-[ferredoxin] + 2 ATP + 2 H2O [RHEA:28202]
  Cofactors: [4Fe-4S] cluster
  Function: Component of the dark-operative protochlorophyllide reductase (DPOR) that uses Mg-ATP and reduced ferredoxin to reduce ring D of protochlorophyllide (Pchlide) to form chlorophyllide a (Chlide). This reaction is light-independent. The NB-protein (ChlN-ChlB) is the catalytic component of the complex.
  Evidence for the pathway: by sequence model
Member: Light-independent protochlorophyllide reductase iron-sulfur ATP-binding protein, gene chlL (CYA_2382), UniProt Q2JS74, EC 1.3.7.7
  chlorophyllide a + oxidized 2[4Fe-4S]-[ferredoxin] + 2 ADP + 2 phosphate = protochlorophyllide a + reduced 2[4Fe-4S]-[ferredoxin] + 2 ATP + 2 H2O [RHEA:28202]
  Cofactors: [4Fe-4S] cluster
  Evidence for the pathway: by sequence model
Member: Light-independent protochlorophyllide reductase subunit N, gene chlN (CYA_2385), UniProt Q2JS72, EC 1.3.7.7
  chlorophyllide a + oxidized 2[4Fe-4S]-[ferredoxin] + 2 ADP + 2 phosphate = protochlorophyllide a + reduced 2[4Fe-4S]-[ferredoxin] + 2 ATP + 2 H2O [RHEA:28202]
  Cofactors: [4Fe-4S] cluster
  Function: Component of the dark-operative protochlorophyllide reductase (DPOR) that uses Mg-ATP and reduced ferredoxin to reduce ring D of protochlorophyllide (Pchlide) to form chlorophyllide a (Chlide). This reaction is light-independent. The NB-protein (ChlN-ChlB) is the catalytic component of the complex.
  Evidence for the pathway: by sequence model
